Type: synthetic organic, approved drug

Targets:
δ receptor [OPRD1] (antagonist; pKi 8.6; human; PMID 15808478)
κ receptor [OPRK1] (antagonist; pKi 9.6; human; PMID 15808478)
μ receptor [OPRM1] (antagonist; pKi 10.3; human; PMID 15808478)

Ligand: samidorphan